Organism: Mycobacterium tuberculosis (strain CDC 1551 / Oshkosh)

Sub-pathway: L-glutamate 5-semialdehyde from L-glutamate
Step 1 of 2: Glutamate 5-kinase, gene proB (MT2515), UniProt P9WHU8, EC 2.7.2.11
  L-glutamate + ATP = L-glutamyl 5-phosphate + ADP [RHEA:14877]
  Location: Cytoplasm
  Evidence for the pathway: by sequence model
Step 2 of 2: Gamma-glutamyl phosphate reductase, gene proA (MT2500), UniProt P9WHV0, EC 1.2.1.41
  L-glutamate 5-semialdehyde + phosphate + NADP(+) = L-glutamyl 5-phosphate + NADPH + H(+) [RHEA:19541]
  Location: Cytoplasm
  Function: Catalyzes the NADPH-dependent reduction of L-glutamate 5-phosphate into L-glutamate 5-semialdehyde and phosphate. The product spontaneously undergoes cyclization to form 1-pyrroline-5-carboxylate.
  Evidence for the pathway: by sequence model

Sub-pathway: L-proline from L-glutamate 5-semialdehyde
Step 1 of 1: Pyrroline-5-carboxylate reductase, gene proC (MT0520), UniProt P9WHU6, EC 1.5.1.2
  L-proline + NADP(+) = (S)-1-pyrroline-5-carboxylate + NADPH + 2 H(+) [RHEA:14109]
  L-proline + NAD(+) = (S)-1-pyrroline-5-carboxylate + NADH + 2 H(+) [RHEA:14105]
  Location: Cytoplasm
  Function: Catalyzes the reduction of 1-pyrroline-5-carboxylate (PCA) to L-proline.
  Evidence for the pathway: by sequence model

Pathway: L-proline biosynthesis (amino-acid biosynthesis) in Mycobacterium tuberculosis (strain CDC 1551 / Oshkosh).
